Gluconeogenesis in Pseudomonas putida KT2440
Subsystem of iJN1463, a genome-scale metabolic model of Pseudomonas putida KT2440. It holds 12 reactions and 16 genes.

reaction | equation | compartment | EC | gene rule | PMID
ACS: Acetyl-CoA synthetase | Acetate + ATP + CoA => Acetyl-CoA + AMP + Diphosphate | cytosol | 6.2.1.1 | acsA-I or acsA-II or aacs | -
PDHbr: Pyruvate dehydrogenase (dihydrolipoamide) reversible | S-Acetyldihydrolipoamide + CoA <=> Acetyl-CoA + Dihydrolipoamide | cytosol | 2.3.1.168, 2.3.1.12 | aceF | -
ENO: Enolase | D-Glycerate 2-phosphate <=> H2O + Phosphoenolpyruvate | cytosol | 4.2.1.11 | eno | -
PYK: Pyruvate kinase | ADP + H+ + Phosphoenolpyruvate => ATP + Pyruvate | cytosol | 2.7.1.40 | pyk or pykA | -
PDHa: Pyruvate dehydrogenase (lipoamide) | H+ + Lipoamide + Pyruvate => S-Acetyldihydrolipoamide + CO2 | cytosol | 1.2.4.1 | aceE | -
AGPOP: DGTP:pyruvate 2-O-phosphotransferase, cytosol | DGDP + H+ + Phosphoenolpyruvate => DGTP + Pyruvate | cytosol | 2.7.1.40 | pykA or pyk | -
PGM: Phosphoglycerate mutase | D-Glycerate 2-phosphate <=> 3-Phospho-D-glycerate | cytosol | 5.4.2.1, 5.4.2.11, 5.4.2.12 | gpmI | -
PGK: Phosphoglycerate kinase | 3-Phospho-D-glycerate + ATP <=> 3-Phospho-D-glyceroyl phosphate + ADP | cytosol | 2.7.2.3 | pgk | -
GAPD: Glyceraldehyde-3-phosphate dehydrogenase | Glyceraldehyde 3-phosphate + NAD+ + Phosphate <=> 3-Phospho-D-glyceroyl phosphate + H+ + NADH | cytosol | 1.2.1.12, 1.2.1.59 | gapA or gapB | -
GAPDi_nadp: Glyceraldehyde-3-phosphate dehydrogenase (NAD(P)+) (phosphorylating) | 3-Phospho-D-glyceroyl phosphate + H+ + NADPH <=> Glyceraldehyde 3-phosphate + NADP+ + Phosphate | cytosol | 1.2.1.13, 1.2.1.59 | PP_0665 or PP_3443 | -
TPI: Triose-phosphate isomerase | Dihydroxyacetone phosphate <=> Glyceraldehyde 3-phosphate | cytosol | 5.3.1.1 | tpiA | -
PPCK: Phosphoenolpyruvate carboxykinase | ATP + Oxaloacetate => ADP + CO2 + Phosphoenolpyruvate | cytosol | 4.1.1.49 | PP_0253 | -